sorbitol degradation I

Organism: Homo sapiens
Source: HumanCyc (Pathway Commons 12) PWY-4101

Steps:

1. D-sorbitol + NAD+ → D-fructose + NADH + H+
D-sorbitol + NAD+ → D-fructose + NADH + H+
Compartment: cytosol
Catalyst: sorbitol dehydrogenase | Sorbitol dehydrogenase (SORD) (EC 1.1.1.14)
Where:
  D-sorbitol = D-glucitol
  D-fructose: any of beta-D-fructofuranose

Members (2): SORD, sorbitol dehydrogenase